Or8d4 (MGI:MGI:3030819)
Organism: Mus musculus
Type: Gene Ontology causal activity model

Annotated activities:
- Or8d4 acts causally upstream of or within sensory perception of smell [PMID 14611657]
- Or8d4 acts causally upstream of or within G protein-coupled receptor signaling pathway [PMID 14611657]
- Or8d4 has olfactory receptor activity [PMID 14611657]
Other statements:
- Or8d4 (located in membrane) [PMID 14611657]